Pathway figure: Trichosanthes kirilowii lectin alleviates diabetic nephropathy by inhibiting the LOX1/NFKB/caspase-9 signaling pathway
Paper: Trichosanthes kirilowii lectin alleviates diabetic nephropathy by inhibiting the LOX1/NF-κB/caspase-9 signaling pathway. Jiandong Lu, et al. Biosci Rep. 2018 Oct 31;38(5):BSR20180071. PMC6127671, F10

Caption: Under normal conditions, the membrane protein LOX1 functions as a receptor involved in endocytosis, and its activity is low. Three subunits (p65, p50, and phosphorylated IkBα) bind together to form a NF-κB complex. Phosphorylation of the p-IKK complex, which is induced by LOX1 receptor activation, causes phosphorylation of IkBα, resulting in disassociation of p65 from the IkBα complex. The released p65 is then transported into the nucleus, where it binds to the kB site in the promoter region of the NF-κB gene to regulate its expression and enhance expression of the CASP9 gene (Supplementary Figure S1). The phosphorylation of p-IKKβ and p-IkBα, the nuclear translocation of p65, and expression of caspase-9 remain at basal levels. However, high glucose (HG) or STZ-treatment might induce the overactivation of LOX1, and thereby dramatically increase the overexpression of phosphorylated p-IKKβ and p-IkBα. This leads to an increase in free p65 and its robust nuclear translocation, as well as its increased binding to the CASP9 gene and resultant overexpression of caspase-9 protein. Consequently, both HG- and STZ-treatment can induce high apoptotic rates in vitro and in vivo. Because there is a binding site for TKL on LOX1, and the inhibitory effects of TKL on p-IKKβ and p-IkBα expression, p65 nuclear translocation, and the subsequent expression of caspase-9 are dose dependent, all those effects are independent of LOX1 expression. In contrast, a down-regulation of LOX1 expression induced by Poly IC can significantly counteract TKL’s protective effects against HG or STZ. These results indicate that TKL most likely exerts its protective effect by regulating LOX1 activity, although the possibility of LOX1-mediated TKL endocytosis cannot be ruled out.
